Possible Homo sapiens genes, matched automatically to the figure's text: TLR4, MYD88, TRAF6, TF

Caption: Signaling pathway induced by aPL. Schematic drawing depicting the signaling transduction pathways triggered by aPL via TLR-4, through lipid rafts. This pathway leads to NF-κB activation and translocation to the nucleus, with an increase of proinflammatory cytokines and chemokines production, adhesion molecules expression and tissue factor release.
Paper: Molecular Mechanisms of “Antiphospholipid Antibodies” and Their Paradoxical Role in the Pathogenesis of “Seronegative APS”. Roberta Misasi, et al. Int J Mol Sci. 2020 Nov;21(21):8411. PMC7665122, F2
Pathway figure: Signaling pathway induced by aPL
